Alterations of Plasma Galectin-3 and C3 Levels in Patients with Parkinson’s Disease
Alterations of Plasma Galectin-3 and C3 Levels in Patients with Parkinson’s Disease. Hsiu-Chuan Wu, et al. Brain Sci. 2021 Nov;11(11):1515. PMC8615685, F3

The proposed role of α-synuclein aggregates in the pathogenesis of Parkinson’s disease via the complement-phagocytic pathway. The phagocytosis of α-synuclein leads to the rupture of lysosomes and recruitment of galectin-3, releasing α-synuclein aggregates and ROS that activate microglia subsequently. Galectin-3 further activates microglia via promoting either NF-κB pathway by directly binding TLR4 or the assembly of NLRP3 inflammasomes, resulting in the secretion of IL-1β and TNF-α. These pro-inflammatory cytokines cause neurodegeneration directly or through converting neuroprotective astrocytes to neurotoxic ones. α-Synuclein aggregates also activate the complement system, thereby activating microglia or leading to neurodegeneration through the formation of MAC. (C3: complement component 3; C3a: complement component 3a; C4a: complement component 4a; IL-1β: interleukin 1-beta; MAC: membrane attack complex; NF-κB: nuclear factor kappa-light-chain-enhancer of activated B cells; NLRP3: the NLR family pyrin domain containing 3; ROS: reactive oxygen species; TLR4: Toll-like receptor 4; TNF-α: tumor necrosis factor-alpha).

Automatic matches of the figure's words to Homo sapiens gene names (unchecked): NLRP3, TLR4, C4A, IL1B
Automatic matches of the figure's words to Mus musculus gene names (unchecked): Nlrp3, Tlr4, C4a, C3
